Relations of Homo sapiens ARNT in PhosphoSitePlus, through Pathway Commons

ARNT has its phosphorylation controlled by CSNK2A1 [PMID 16129408, 18669648, 21712546, 22424773, 22496350, 22617229 and 13 more].